SB 200646
KEGG compound C11739
Also called: N-(1-Methyl-5-indolyl)-N'-(3-pyridyl)urea

Properties:
- Formula: C15H14N4O
- Exact mass: 266.1168
- Mol weight: 266.30

Cross-references:
- CAS: 143797-63-1
- PubChem: 13904
- ChEBI: 8976
- NIKKAJI: J572.591G
